BioModels BIOMD0000000398: Sivakumar2011_NeuralStemCellDifferentiation_Crosstalk

Organism: Mammalia
Publication: PMID 21978399
Annotated as: GO:0007219, GO:0060070, GO:0007224, GO:0007173, GO:0048863

Sivakumar2011_NeuralStemCellDifferentiation_Crosstalk
This model is generated by integrating BIOMD0000000394 (EGFR), BIOMD0000000395 (Hedgehog), BIOMD0000000396 (Notch) and BIOMD0000000397 (Wnt), to investigate the signalling crosstalk between the four pathways.
This model is described in the article:
A systems biology approach to model neural stem cell regulation by notch, shh, wnt, and EGF signaling pathways.
Sivakumar KC, Dhanesh SB, Shobana S, James J, Mundayoor S.
OMICS 2011 Oct; 15(10): 729-737
Abstract:
The Notch, Sonic Hedgehog (Shh), Wnt, and EGF pathways have long been known to influence cell fate specification in the developing nervous system. Here we attempted to evaluate the contemporary knowledge about neural stem cell differentiation promoted by various drug-based regulations through a systems biology approach. Our model showed the phenomenon of DAPT-mediated antagonism of Enhancer of split [E(spl)] genes and enhancement of Shh target genes by a SAG agonist that were effectively demonstrated computationally and were consistent with experimental studies. However, in the case of model simulation of Wnt and EGF pathways, the model network did not supply any concurrent results with experimental data despite the fact that drugs were added at the appropriate positions. This paves insight into the potential of crosstalks between pathways considered in our study. Therefore, we manually developed a map of signaling crosstalk, which included the species connected by representatives from Notch, Shh, Wnt, and EGF pathways and highlighted the regulation of a single target gene, Hes-1, based on drug-induced simulations. These simulations provided results that matched with experimental studies. Therefore, these signaling crosstalk models complement as a tool toward the discovery of novel regulatory processes involved in neural stem cell maintenance, proliferation, and differentiation during mammalian central nervous system development. To our knowledge, this is the first report of a simple crosstalk map that highlights the differential regulation of neural stem cell differentiation and underscores the flow of positive and negative regulatory signals modulated by drugs.

Compartments: default (size 1); nucleus (size 1)

Species
- NICD: symbol s53; protein; in default; initial 0; UniProt P46531 NOTCH1
- Notch: symbol s57; complex; in default; initial 5; UniProt P07207 N
- Notch TM: symbol s58; protein; in default; initial 0; CHEBI:36080
- Gamma secretase: symbol s60; protein; in default; initial 5; GO:0070765
- DAPT: symbol s61; drug; in default; initial 100; CHEBI:36080
- RBP-jk: symbol s68; protein; in default; initial 5; UniProt Q06330 RBPJ
- Complex NICD-RBP: symbol s72; complex; in default; initial 0; GO:0043234
- Hes-1: symbol s73; gene; in nucleus; initial 0
- Shh: symbol s81; protein; in default; initial 5; UniProt Q15465 SHH
- Ptch1: symbol s83; protein; in default; initial 5; UniProt Q13635 PTCH1
- Complex Shh Ptch1: symbol s85; complex; in default; initial 0; GO:0043234
- smo: symbol s88; protein; in default; initial 5; UniProt Q99835 SMO
- SAG: symbol s89; drug; in default; initial 0; UniProt P10523 SAG
- EGF: symbol s96; protein; in default; initial 5; UniProt P01133 EGF
- EGFR: symbol s98; protein; in default; initial 5; UniProt Q147T7
- Complex EGF-EGFR: symbol s100; complex; in default; initial 0; GO:0043234
- Erlotinib: symbol s101; drug; in default; initial 100; CHEBI:114785
- Wnt: symbol s107; protein; in default; initial 5; UniProt P56704 WNT3A
- Frzzl: symbol s109; protein; in default; initial 5; UniProt P18537 fz
- Complex Wnt-Frzzl: symbol s111; complex; in default; initial 0
- Dishevelled: symbol s122; protein; in default; initial 5; UniProt Q86TH3
- FRAT-CK2: symbol s124; protein; in default; initial 5; GO:0043234
- Complex Dishevelled-FRAT-CK2: symbol s135; complex; in default; initial 0; GO:0043234
- GSK3B: symbol s142; protein; in default; initial 5; UniProt P49841 GSK3B
- Beta-catenin: symbol s144; protein; in default; initial 5; UniProt Q02248 Ctnnb1
- Complex GSK3B-Bcatenin: symbol s146; complex; in default; initial 0; GO:0043234
- 6 bromoindirubin 3`oxime: symbol s147; drug; in default; initial 100; CHEBI:25750

Reactions
1. re29 (dissociation): Notch <=> NICD + Notch TM
   catalyst: Gamma secretase
   inhibitor: DAPT
   rate = kI_re29_s61 / (kI_re29_s61 + s61) * s60 * kV_re29_s60 * (s57 / kM_re29_s60_s57 * sqrt(kG_s57 * kM_re29_s60_s57 / (kG_s53 * kM_re29_s60_s53 * kG_s58 * kM_re29_s60_s58)) - s53 / kM_re29_s60_s53 * s58 / kM_re29_s60_s58 * sqrt(kG_s53 * kM_re29_s60_s53 * kG_s58 * kM_re29_s60_s58 / (kG_s57 * kM_re29_s60_s57))) / (s57 / kM_re29_s60_s57 + (1 + s53 / kM_re29_s60_s53) * (1 + s58 / kM_re29_s60_s58))
   reversible thermodynamically independent convenience kinetics
2. re31 (heterodimer association): NICD + RBP-jk <=> Complex NICD-RBP
   rate = kass_re31 * s53 * s68 - kdiss_re31 * s72
   mass action rate law for second order forward, first order reverse, reversible reactions, two reactants, continuous scheme
3. re32: Complex NICD-RBP <=> Hes-1
   rate = kass_re32 * s72 - kdiss_re32 * s73
   mass action rate law for first order forward, first order reverse, reversible reactions, continuous scheme
4. re33 (heterodimer association): Shh + Ptch1 <=> Complex Shh Ptch1
   rate = kass_re33 * s81 * s83 - kdiss_re33 * s85
   mass action rate law for second order forward, first order reverse, reversible reactions, two reactants, continuous scheme
5. re36 (heterodimer association): EGF + EGFR <=> Complex EGF-EGFR
   inhibitor: Erlotinib
   rate = kI_re36_s101 / (kI_re36_s101 + s101) * (kass_re36 * s96 * s98 - kdiss_re36 * s100)
   mass action rate law for second order forward, first order reverse, reversible reactions, two reactants, continuous scheme
6. re37: Complex EGF-EGFR <=> Hes-1
   rate = kass_re37 * s100 - kdiss_re37 * s73
   mass action rate law for first order forward, first order reverse, reversible reactions, continuous scheme
7. re38 (heterodimer association): Wnt + Frzzl <=> Complex Wnt-Frzzl
   rate = kass_re38 * s107 * s109 - kdiss_re38 * s111
   mass action rate law for second order forward, first order reverse, reversible reactions, two reactants, continuous scheme
8. re40 (heterodimer association): Dishevelled + FRAT-CK2 <=> Complex Dishevelled-FRAT-CK2
   catalyst: Complex Wnt-Frzzl
   rate = (kcatp_re40 / (ki_re40_s124 * kM_re40_s124) * s111 * s122 * s124 - kcatn_re40 / kM_re40_s124 * s111 * s135) / (1 + s122 / ki_re40_s124 + s124 / ki_re40_s124 + s122 * s124 / (ki_re40_s124 * kM_re40_s124) + s135 / kM_re40_s124)
   reversible rapid-equilibrium random order ternary-complex mechanism with one product
9. re42 (heterodimer association): GSK3B + Beta-catenin <=> Complex GSK3B-Bcatenin
   inhibitors: 6 bromoindirubin 3`oxime, Complex Dishevelled-FRAT-CK2
   rate = kI_re42_s147 / (kI_re42_s147 + s147) * kI_re42_s135 / (kI_re42_s135 + s135) * (kass_re42 * s142 * s144 - kdiss_re42 * s146)
   mass action rate law for second order forward, first order reverse, reversible reactions, two reactants, continuous scheme
10. re43: Beta-catenin <=> Hes-1
   rate = kass_re43 * s144 - kdiss_re43 * s73
   mass action rate law for first order forward, first order reverse, reversible reactions, continuous scheme
11. re34: smo <=> smo
   catalyst: Complex Shh Ptch1
   modifier: SAG
   rate = s85 * (kass_re34_s85 * s88 - kdiss_re34_s85 * s88) + s89 * (kass_re34_s89 * s88 - kdiss_re34_s89 * s88)
   kinetics of non-modulated unireactant enzymes
12. re35: smo <=> Hes-1
   catalyst: SAG
   rate = s89 * (kass_re35_s89 * s88 - kdiss_re35_s89 * s73)
   mass action rate law for first order forward, first order reverse, reversible reactions, continuous scheme

Parameters
kV_re29_s60 = 1; kM_re29_s60_s57 = 1; kG_s57 = 1; kM_re29_s60_s53 = 1; kG_s53 = 1; kM_re29_s60_s58 = 1; kG_s58 = 1; kI_re29_s61 = 1; kass_re31 = 1; kdiss_re31 = 1; kass_re32 = 1; kdiss_re32 = 1
kass_re33 = 1; kdiss_re33 = 1; kass_re36 = 1; kdiss_re36 = 1; kI_re36_s101 = 1; kass_re37 = 1; kdiss_re37 = 1; kass_re38 = 1; kdiss_re38 = 1; kcatp_re40 = 1; kcatn_re40 = 1; kM_re40_s124 = 1
ki_re40_s124 = 1; kass_re42 = 1; kdiss_re42 = 1; kI_re42_s147 = 1; kI_re42_s135 = 1; kass_re43 = 1; kdiss_re43 = 1; kass_re34_s85 = 1; kdiss_re34_s85 = 1; kass_re34_s89 = 1; kdiss_re34_s89 = 1; kass_re35_s89 = 1
kdiss_re35_s89 = 1